MNXR158810: Steryl-Ester Acylhydrolase

Reaction: Cholesterol-Ester-4,7,10,13,16-Docosa (MNXM1092244) + H2O (WATER) = (4Z,7Z,10Z,13Z,16Z)-docosapentaenoate (MNXM11427) + cholesterol (MNXM726122)
Not balanced or not checked.
Compounds:
- Cholesterol-Ester-4,7,10,13,16-Docosa (MNXM1092244; biggM:M01467)
- H2O (WATER; mnx:WATER), H2O, charge 0, SMILES [H]O[H]
- (4Z,7Z,10Z,13Z,16Z)-docosapentaenoate (MNXM11427; chebi:77226), C22H33O2, charge -1, SMILES CCCCC/C=C\C/C=C\C/C=C\C/C=C\C/C=C\CCC(=O)[O-]
- cholesterol (MNXM726122; chebi:16113), C27H46O, charge 0, SMILES CC(C)CCC[C@@H](C)[C@H]1CC[C@H]2[C@@H]3CC=C4C[C@@H](O)CC[C@]4(C)[C@H]3CC[C@]12C

The same reaction in each source database:
- BiGG HMR_3739 (Steryl-Ester Acylhydrolase): H+ + Chsterol c + Docosa-4,7,10,13,16-pentaenoic acid (n-6) = H2O H2O + Cholesterol-Ester-4,7,10,13,16-Docosa
